Valproic acid <=> 2-n-Propyl-4-pentenoic acid
KEGG reaction R08324

Equation
Valproic acid <=> 2-n-Propyl-4-pentenoic acid

Compounds
Valproic acid (C07185, C8H16O2)
2-n-Propyl-4-pentenoic acid (C16648, C8H14O2)

Substrate-product pairs
Valproic acid / 2-n-Propyl-4-pentenoic acid (RC02235)

Pathways
Drug metabolism - cytochrome P450 (map00982)

Enzymes
(EC 1.14.14.-)

Orthologs
cytochrome P450 family 2 subfamily A6 (CYP2A6, K17683): human CYP2A6, CYP2A7
cytochrome P450 family 2 subfamily B6 (CYP2B6, K17709): human CYP2B6
cytochrome P450 family 2 subfamily C9 (CYP2C9, K17719): human CYP2C9

Comment
CYP2C9, CYP2A6, CYP2B6
incomplete reaction
